L-tryptophan degradation via kynurenine pathway in Geobacillus thermodenitrificans (strain NG80-2)

Class: Amino-acid degradation

Sub-pathway: L-kynurenine from L-tryptophan
Step 1 of 2: Tryptophan 2,3-dioxygenase, gene kynA (GTNG_3168), UniProt A4IT59, EC 1.13.11.11
  L-tryptophan + O2 = N-formyl-L-kynurenine [RHEA:24536]
  Cofactors: heme
  Evidence for the pathway: by sequence model
Step 2 of 2: Kynurenine formamidase, gene kynB (GTNG_3169), UniProt A4IT60, EC 3.5.1.9
  N-formyl-L-kynurenine + H2O = L-kynurenine + formate + H(+) [RHEA:13009]
  Cofactors: Zn(2+)
  Evidence for the pathway: by sequence model
